CIPC: pathway-derived functional interactions
Reactome functional interaction network. Organism: Homo sapiens.

CIPC inhibits (-) and is acted on by [activation, inhibition] CREB1, CREBBP, CRTC1, KMT2A, NPAS2, RBM4.
CIPC is acted on by [activation, same complex] BMAL1, CLOCK.
CIPC is functionally linked, without direction, to [same reaction] BHLHE40, CREM, SIK1.